Data on one enzyme class from the literature (BRENDA) (part 7 of 12)
Reaction and mechanism in Rattus norvegicus: a sphingomyelin + H2O = a ceramide + phosphocholine (catalytic mechanism, a number of key residues involved in metal binding and catalysis are conserved in neutral sphingomyelinases) [Clarke 2006a]
Natural substrates and products in Rattus norvegicus: sphingomyelin + H2O -> ? [Watanabe 1983, Hostetler 1979, Yamaguchi 1978, Gatt 1976, Kanfer 1966, Barnholz 1966, Heller 1966]; sphingomyelin + H2O -> N-acylsphingosine + choline phosphate [Mizutani 2000, Goni 2002, Mizutani 2001, Cheng 2002, Liu 2002, Liu 2000, Albi 2008, Rutkute 2007a, Kornhuber 2008]; sphingomyelin + H2O -> N-acylsphingosine + choline phosphate (ceramide production by neutral sphingomyelinase is a key mediator in the induction of inducible nitric oxide synthase) [Won 2004]; platelet-activating factor + H2O -> 1-O-alkyl-2-acetyl-sn-glycerol + choline phosphate (the enzyme cleaves the phosphocholine head group from platelet-activating factor. Potential protective effect of the enzyme against inflammatory bowel disease and colon cancer) [Wu 2006]; platelet-inactivating factor + H2O -> 1-O-alkyl-2-acetyl-sn-glycerol + choline phosphate + ? (alk-SMase hydrolyses and inactivates platelet-activating factor by a phospholipase C activity, alk-SMase cleaves the phosphocholine head group from PAF and generates 1-O-alkyl-2-acetyl-sn-glycerol) [Wu 2006]; sphingomyelin + H2O -> N-acylsphingosine + choline phosphate (intestinal alkaline sphingomyelinase hydrolyses sphingomyelin to generate ceramide in the intestinal tract, and hydrolyses and inactivates platelet-activating factor by a phospholipase C activity, it may protect the intestinal mucosa from inflammation and tumorigenesis, overview) [Wu 2006]; expression of neutral sphingomyelinase-2 in primary rat hepatocytes modulates IL-beta-induced JNK activation [Karakashian 2004]; caspase 8 activates neutral sphingomyelinase in rafts in oligodendrocytes [Testai 2004b]; neutral sphingomyelinase is a key component of the signaling pathway in cytokine- and other stress-induced cellular responses [Soeda 2004]; key enzyme of sphingolipid metabolism and sphingolipid-induced signaling. The enzyme is a contributor to the increased stress and inflammatory sensitivity amoung the brain regions with age [Crivello 2005]; a phosphatidylcholine/sphingomyelin metabolism crosstalk which regulates the intranuclear ceramide/diacylglycerol pool exists in the chromatin structure, effect of phosphatidylcholine-specific phospholipase C activity on neutral sphingomyelinase and reverse sphingomyelin synthase, which enrich the intranuclear ceramide pool, overview [Albi 2008]; sphingomyelin + H2O -> N-acylsphingosine + choline phosphate (neutral sphingomyelinases are considered major candidates for mediating the stress-induced production of ceramide, regulation, physiological, and pathological roles of these proteins, overview) [Clarke 2006a]
Natural substrates and products in Rattus norvegicus: sphingomyelin + H2O -> N-acylsphingosine + choline phosphate (nSMase2 is the key enzyme involved in apoptosis and stress-induced ceramide production by sphingomyelin hydrolysis, enzyme and ceramide signaling pathway regulation, the plasma membrane redox system is involved in regulation of the enzyme, overview) [Clarke 2006b]; the enzyme is involved in sphingomyelin digestion [Duan 2007a]; Alk-SMase reduces the lysophosphatidic acid formation by hydrolyzing lysophosphatidylcholine to monoacylglycerol, potential biological functions, overview [Duan 2007b]; sphingomyelin + H2O -> N-acylsphingosine + choline phosphate (Alk-SMase activity decreases with age, both Alk-SMase and N-CDase play a role in the regulation of cholesterol absorption in the small intestine, as the sphingosine in the gut is a product of a concerted action of these two enzymes, mechanism, overview) [Duan 2007b]; aging in rats causes hepatic hyperresponsiveness to interleukin-1beta which is mediated by neutral sphingomyelinase-2, NSMase-2 is both required and sufficient for the onset of IL-1beta hyperresponsiveness during aging, overview [Rutkute 2007a]; sphingomyelin + H2O -> N-acylsphingosine + choline phosphate (age-related increase in the activity of NSMase-2 is responsible for the interleukin-1beta hyperresponsiveness and a decrease in GSH levels, phenotype, regulation of neutral sphingomyelinase-2 by GSH in oxidative stress in aging-associated inflammation, overview) [Rutkute 2007b]; neutral sphingomyelinase inhibition participates to the benefits of N-acetylcysteine treatment in post-myocardial infarction failing heart rats and is a key event in glutathione repletion, overview [Adamy 2007]
Substrates and products in Rattus norvegicus: 2-n-hexadecanoylamino-4-nitrophenylphosphorylcholine + H2O -> 2-n-hexadecanoylamino-4-nitrophenol + choline phosphate [Watanabe 1983]; bis(4-methylumbelliferyl)-phosphate + H2O -> ? (poor substrate) [Watanabe 1983]; bis-p-nitrophenyl phosphate + H2O -> ? (poor substrate) [Watanabe 1983]; hexadecanoyl-p-nitrophenylphosphorylcholine + H2O -> hexadecanoyl-p-nitrophenol + choline phosphate [Watanabe 1983]; sphingomyelin + H2O -> N-acylsphingosine + choline phosphate [Hostetler 1979, Gatt 1976, Kanfer 1966, Liu 1998, Won 2004, Wu 2006, Clarke 2006a, Clarke 2006b, Duan 2007b, Rutkute 2007b, Roth 2010, Roth 2009, Cheng 2009]; sphingomyelin + H2O => N-acylsphingosine + choline phosphate (D-erythrosphingosine or dihydroxysphingosine configuration of sphingomyelin results in a 3-5fold faster hydrolysis in comparison to a D-threo or L-erythro configuration) [Barnholz 1966]; sphingomyelin + H2O -> N-acylsphingosine + choline phosphate (erythro-isomers of DL-trans-2-N-palmitoyl-1-O-phosphorylcholinesphingosine or dihydrosphingosine hydrolyzed faster than the threo-isomer) [Heller 1966]; bis(4-methylumbelliferyl)-phosphate + H2O -> ? [Hamaguchi 1992]; 1-alkyl-lyso-platelet activating factor + H2O -> 1-alkylglycerol + choline phosphate [Mizutani 2000]; phosphatidylcholine + H2O -> diacylglycerol + choline phosphate (8% of activity with sphingomyelin) [Cheng 2002]; platelet-activating factor + H2O -> 1-O-alkyl-2-acetyl-sn-glycerol + choline phosphate (the enzyme cleaves the phosphocholine head group from platelet-activating factor) [Wu 2006]; platelet-inactivating factor + H2O -> 1-O-alkyl-2-acetyl-sn-glycerol + choline phosphate + ? [Wu 2006]; 6-hexadecanoylamino-4-methylumbelliferyl-phosphorylcholine + H2O -> 6-hexadecanoylamino-4-methylumbelliferone + choline phosphate [Testai 2004b]; 6-((N-(7-nitrobenz-2-oxa-1,3-diazol-4-yl)amino)-hexanoyl)sphingosyl phosphocholine + H2O -> 6-N-(7-nitrobenz-2-oxa-1,3-diazol-4-yl)amino-N-hexanoylsphingosine + choline phosphate [Rutkute 2007a]
Metals and ions in Rattus norvegicus: Ca2+ (lysosomal enzyme, stimulation at pH 5-7.5) [Hostetler 1979]; Co2+ (lysosomal enzyme, stimulation at pH 5-7.5) [Hostetler 1979]; Mg2+ (lysosomal enzyme, stimulation at pH 5-7.5) [Hostetler 1979]; Mg2+ (activation of plasma membrane and microsomal enzyme) [Hostetler 1979]; Mn2+ (lysosomal enzyme, stimulation at pH 5-7.5) [Hostetler 1979]; Mn2+ (activation of plasma membrane and microsomal enzyme) [Hostetler 1979]; Mg2+ [Gatt 1976, Lister 1993, Albi 2008, Clarke 2006a]; Mn2+ [Gatt 1976, Liu 1998]; Mg2+ (dependent) [Liu 1998]; KCl (1 M, 3fold activation) [Mizutani 2000]; Mg2+ (absolutely required for activity) [Mizutani 2000]; Mg2+ (required for activity) [Goni 2002, Mizutani 2001]; KCl (required for full activity) [Mizutani 2001]; Zn2+ (0.1-0.25 mM stimulates hydrolysis of platelet-activating factor) [Wu 2006]; Zn2+ (activates the alk-SMase activity with platelet-inactivating factor, mutation of the metal binding site of alk-SMase abolishes the enzyme activity) [Wu 2006]; Mg2+ (dependent on) [Karakashian 2004]; Ca2+ [Albi 2008]; Mg2+ (nSMase2 is a Mg2+-dependent neutral sphingomyelinase) [Clarke 2006b]; Mg2+ (neutral SMase) [Duan 2007a]; Mg2+ (NSMase activity depends on Mg2+) [Rutkute 2007b]
Activators (+) in Rattus norvegicus: Detergents [Watanabe 1983, Heller 1966]; Triton X-100 (activation at very low concentrations) [Watanabe 1983]; Triton X-100 [Gatt 1976, Barnholz 1966, Heller 1966, Lister 1993]; sodium deoxycholate [Kanfer 1966]; cholate [Barnholz 1966]; Cutsum [Barnholz 1966]; Detergents (activation) [Barnholz 1966]; ethanol [Barnholz 1966]; taurocholate [Barnholz 1966, Wu 2006]; cetyltrimethylammonium bromide (low concentrations) [Heller 1966]; 1-alpha,25-dihydroxyvitamin D3 [Lister 1993]; EGTA (Cu2+ not inhibitory when EGTA added prior) [Lister 1993]; phosphatidylserine [Lister 1993, Liu 1998, Liu 2000]; arachidonic acid [Liu 1998]; dithiothreitol (2fold enhanced activity at 3 mM) [Liu 1998]; lyso-phosphatidylcholine [Liu 1998]; phosphatidic acid [Liu 1998]; phosphatidylethanolamine [Liu 1998]; phosphatidylinositol [Liu 1998]; dithiothreitol (approx. 10fold activation at 3-4 mM) [Mizutani 2000]; Triton X-100 (required for full activity) [Mizutani 2000, Mizutani 2001]; bile salt (required for activity) [Goni 2002]; phosphatidylserine (required for activity) [Goni 2002]; dithiothreitol (required for full activity) [Mizutani 2001]; taurochenodeoxycholate (strong activation, maximal activation at approx. 2 mM) [Cheng 2002]; taurocholate (strong activation, maximal activation at approx. 10 mM) [Cheng 2002]; 1-oleoyl-rac-glycerol (approx. 20% stimulation at 0.4-0.8 mM, inhibition above) [Liu 2002]; 1-stearoyl-rac-glycerol (approx. 10% stimulation at 0.8 mM, inhibition above) [Liu 2002]; arachidonic acid (approx. 20% stimulation at 0.4-0.8 mM, inhibition above) [Liu 2002]; linoleic acid (approx. 20% stimulation at 0.8 mM, inhibition above) [Liu 2002]; linolenic acid (approx. 30% stimulation at 0.8-1.6 mM, inhibition above) [Liu 2002]; oleic acid (approx. 40% stimulation at 0.8 mM, inhibition above) [Liu 2002]; stearic acid (approx. 20% stimulation at 0.4-0.8 mM, inhibition above) [Liu 2002]; bile salt (dependent on, particularly taurocholate and taurochenodeoxycholate) [Wu 2006]; taurochenodeoxycholate [Wu 2006]; taurochenodeoxycholate (stimulates hydrolysis of sphingomyelin and platelet-activating factor) [Wu 2006]; taurocholate (stimulates hydrolysis of sphingomyelin and platelet-activating factor) [Wu 2006]; staurosporine (activates neutral spingomyelinase in a multiphasic manner) [Testai 2004b]; tumor necrosis factor-alpha (activates neutral spingomyelinase in a multiphasic manner) [Testai 2004b]; phosphatidylcholine-specific phospholipase C (increases the N-SMase activity up to 2fold) [Albi 2008]
Activators (+) in Rattus norvegicus: Bile salts (required for enzyme activity, and probably to prevent enzyme dissociation from the membranes) [Duan 2007a]; choline (required for enzyme activity, and probably to prevent enzyme dissociation from the membranes) [Duan 2007a]; taurocholate (required for enzyme activity, and probably to prevent enzyme dissociation from the membranes) [Duan 2007a]; aging causes increased basal NSMase-2 activity in hepatocytes, which in turn leads to IRAK-1 stabilization, JNK potentiation, and ultimately IL-1beta hyperresponsiveness [Rutkute 2007a]; age-related increase in the activity of NSMase-2, attenuated by calorie restriction, aging and interleukin-1beta stimulate NSMase-2 by different mechanisms, overview [Rutkute 2007b]
Inhibitors (-) in Rattus norvegicus: Chloroquine (diphosphate salt, 50% inhibition at 5 mM) [Watanabe 1983]; dithiothreitol [Watanabe 1983]; phosphate [Watanabe 1983]; 5'-AMP (lysosomes) [Hostetler 1979]; AMP (lysosomes) [Hostetler 1979]; Hg2+ (plasma membrane and microsomes) [Hostetler 1979]; Mg2+ (lysosomal enzyme, inhibition at below pH 4.8) [Hostetler 1979]; n-butanol (plasma membrane) [Hostetler 1979]; p-chloromercuribenzoate (plasma membrane and microsomes) [Hostetler 1979]; EDTA [Gatt 1976]; p-hydroxymercuribenzoate (slight) [Kanfer 1966]; ceramide [Barnholz 1966]; cetyltrimethylammonium bromide [Barnholz 1966, Heller 1966]; fatty acids [Barnholz 1966]; lecithin [Barnholz 1966]; phosphatidylinositol [Barnholz 1966]; phosphatidylserine [Barnholz 1966]; sphingosine [Barnholz 1966]; taurocholate (in presence of Triton X-100) [Barnholz 1966]; ceramide (23% inhibition) [Heller 1966]; phosphorylcholine (23% inhibition) [Heller 1966]; Al3+ [Lister 1993]; Cu2+ [Lister 1993, Liu 1998]; Fe3+ [Lister 1993]; gangliosides (particularly monogangilosides) [Lister 1993]; Zn2+ [Lister 1993]; Triton X-100 (dose dependent, alkaline sphingomyelinase) [Duan 1995]; Trypsin (inactivation in pancreas, liver, duodenum but not in intestine, acid sphingomyelinase) [Duan 1995]; deoxycholate [Liu 1998]; glutathione [Liu 1998]; Mg2+ (slight inhibitory at higher concentrations) [Liu 1998]; Ni2+ [Liu 1998]; glutathione (3 mM, 95% inhibition) [Goni 2002]; dithiothreitol (10 mM, 25% inhibition) [Cheng 2002]; 3-O-methylsphingomyelin [Won 2004, Clarke 2006b]; 1,2-dioleoyl-sn-glycerol (approx. 40% inhibition at 3.2 mM) [Liu 2002]; 1,2-distearoyl-rac-glycerol (approx. 30% inhibition at 3.2 mM) [Liu 2002]; 1-oleoyl-rac-glycerol (slight stimulation below 0.8 mM, approx. 50% inhibition at 3.2 mM) [Liu 2002]; 1-stearoyl-rac-glycerol (slight stimulation below 0.8 mM, approx. 10% inhibition at 3.2 mM) [Liu 2002]; arachidonic acid (slight stimulation below 0.8 mM, approx. 50% inhibition at 3.2 mM) [Liu 2002]; ceramide (strong inhibition in the presence of 0.4 mM linoleic acid) [Liu 2002]; cholesterol (strong inhibition in the presence of 0.4 mM linoleic acid) [Liu 2002]; linoleic acid (slight stimulation below 0.8 mM, approx. 45% inhibition at 3.2 mM) [Liu 2002]; linolenic acid (stimulation below 0.8 mM, approx. 15% inhibition at 3.2 mM) [Liu 2002]; oleic acid (stimulation below 0.8 mM, approx. 10% inhibition at 3.2 mM) [Liu 2002]; stearic acid (slight stimulation below 0.8 mM, approx. 10% inhibition at 3.2 mM) [Liu 2002]
Inhibitors (-) in Rattus norvegicus: triolein (approx. 30% inhibition at 3.2 mM) [Liu 2002]; tristearin (approx. 35% inhibition at 3.2 mM) [Liu 2002]; scyphostatin (specific inhibitor of neutral sphingomyelinase, prevents mechanoactivation of neutral sphingomyelinase) [Czarny 2004]; CHAPS (hydrolysis of sphingomyelin and platelet-activating factor) [Wu 2006]; EDTA (alk-SMase activity with platelet-inactivating factor; inhibits hydrolysis of platelet-activating factor, no effect on hydrolysis of sphingomyelin) [Wu 2006]; platelet-activating factor (hydrolysis of sphingomyelin) [Wu 2006]; platelet-inactivating factor (competitive inhibition of sphingomyelin hydrolysis) [Wu 2006]; sphingomyelin (hydrolysis of platelet-activating factor; strong competitive inhibition of platelet-inactivating factor hydrolysis) [Wu 2006]; Triton X-100 (hydrolysis of sphingomyelin and platelet-activating factor) [Wu 2006]; Zn2+ (0.1-0.25 mM inhibits hydrolysis of platelet-activating factor, concentrations above 0.25 mM inhibit hydrolysis of sphingomyelin and platelet-activating factor) [Wu 2006]; [(2S)-1,1-difluoro-3-(hexadecanoylamino)-2,4-dihydroxy-4-phenylbutyl]phosphonic acid SMA-3 [Soeda 2004]; [(4S)-1,1-difluoro-3-(hexadecanoylamino)-4-hydroxy-4-phenylbutyl]phosphonic acid [Soeda 2004]; D609 (48% inhibition of the enzyme in chromain after 30 min of treatment, no inhibition by D609 in the nuclear membrane) [Albi 2008]; scyphostatin (isolated from Discomycetes, specifically inhibits N-SMases) [Clarke 2006b]; bile diversion reduces the alkaline SMase activity by 85% in the small intestinal content and 68% in the faeces, but not in the intestinal mucosa [Duan 2007a]; CHAPS (CHAPS and Triton X-100 that are commonly used in acid and neutral SMase assays, do not stimulate but rather strongly inhibit the bile salt-induced activation of Alk-SMase) [Duan 2007b]; Alk-SMase is resistant to trypsin digestion [Duan 2007b]; Triton X-100 (CHAPS and Triton X-100 that are commonly used in acid and neutral SMase assays, do not stimulate but rather strongly inhibit the bile salt-induced activation of Alk-SMase) [Duan 2007b]; Zn2+ (Alk-SMase) [Duan 2007b]; scyphostatin (inhibition of NSMase activity in hepatocytes from aged rats using leads to reversion to the young phenotype of IL-1beta response) [Rutkute 2007a]; GSH (a potent inhibitor of liver NSMase-2 activity) [Rutkute 2007b]; amlodipine [Kornhuber 2008]; astemizole [Kornhuber 2008]; benztropine [Kornhuber 2008]; bepridil [Kornhuber 2008]; camylofin [Kornhuber 2008]
Inhibitors (-) in Rattus norvegicus: chlorprothixene [Kornhuber 2008]; clomiphene [Kornhuber 2008]; cloperastine [Kornhuber 2008]; cyclobenzaprine [Kornhuber 2008]; cyproheptadine [Kornhuber 2008]; doxepine [Kornhuber 2008]; drofenine [Kornhuber 2008]; fendiline [Kornhuber 2008]; fluoxetine [Kornhuber 2008]; maprotiline [Kornhuber 2008]; ASM detachment from lysosomal membranes caused by weak bases inhibit the enzyme, usage of structure-property-activity relation model in inhibitor screening, overview, no inhibition of ASM by dicyclomine, diphenhydramine, diphenylpyraline, donepezil, lercanidipine, mebeverine, memantine, oxymetazoline, oxyphencyclimine, pyrilamine, triprolidine, and xylometazoline [Kornhuber 2008]; norfluoxetine [Kornhuber 2008]; nortriptyline [Kornhuber 2008]; paroxetine [Kornhuber 2008]; pimethixene [Kornhuber 2008]; promazine [Kornhuber 2008]; Promethazine [Kornhuber 2008]; protriptyline [Kornhuber 2008]; sertraline [Kornhuber 2008]; suloctidil [Kornhuber 2008]; terfenadine [Kornhuber 2008]; triflupromazine [Kornhuber 2008]; 6-O-dodecylsulfonyl-D-glucose 2,4-bisphosphate [Roth 2010]; 6-O-ethylsulfonyl-D-glucose 2,4-bisphosphate [Roth 2010]; 6-O-hexylsulfonyl-D-glucose 2,4-bisphosphate [Roth 2010]; 6-O-octylsulfonyl-D-glucose 2,4-bisphosphate [Roth 2010]; phosphatidylinositol 3,5-bisphosphate (potent inhibitor) [Roth 2010]; 1,3,5-tri-O-dodecylsulfonyl-D_myo-inositol [Roth 2009]; 1,3,5-tri-O-ethylsulfonyl-D-myo-inositol [Roth 2009]; 1,3,5-tri-O-methylsulfonyl-D-myo-inositol [Roth 2009]; 1,3,5-tri-O-octylsulfonyl-D-myo-inositol [Roth 2009]; 1-O-dodecylsulfonyl-D-myo-inositol 3,5-bisphosphate [Roth 2009]; 1-O-ethylsulfonyl-D-myo-inositol 3,5-bisphosphate [Roth 2009]; 1-O-hexylsulfonyl-D-myo-inositol 3,5-bisphosphate [Roth 2009]; 1-O-methylsulfonyl-D-myo-inositol 3,5-bisphosphate [Roth 2009]; 1-O-octylsulfonyl-D-myo-inositol 3,5-bisphosphate [Roth 2009]; cis, cis-cyclohexane 1,3,5-trisphosphate (barely inhibits aSMase even at a 0.1 mM concentration) [Roth 2009]; myo-inositol 1,3,5-trisphosphate [Roth 2009]; myo-Inositol 3,5-bisphosphate [Roth 2009]; phosphatidyl inositol 3,5-bisphosphate (potent selective acid sphingomyelinase inhibitor) [Roth 2009]
Ki in Rattus norvegicus: 5 mM for Chloroquine (diphosphate salt) [Watanabe 1983]
IC50 in Rattus norvegicus: 0.00044 mM for 6-O-dodecylsulfonyl-D-glucose 2,4-bisphosphate (in 100 mM NaOAc, pH 5.2, at 37°C) [Roth 2010]; 0.00234 mM for 6-O-octylsulfonyl-D-glucose 2,4-bisphosphate (in 100 mM NaOAc, pH 5.2, at 37°C) [Roth 2010]; 0.00416 mM for 6-O-hexylsulfonyl-D-glucose 2,4-bisphosphate (in 100 mM NaOAc, pH 5.2, at 37°C) [Roth 2010]; 0.0396 mM for 6-O-ethylsulfonyl-D-glucose 2,4-bisphosphate (in 100 mM NaOAc, pH 5.2, at 37°C) [Roth 2010]; 0.0009 mM for 1-O-dodecylsulfonyl-D-myo-inositol 3,5-bisphosphate (in 100 mM NaOAc, pH 5.2, at 37°C) [Roth 2009]; 0.00093 mM for phosphatidyl inositol 3,5-bisphosphate (in 100 mM NaOAc, pH 5.2, at 37°C) [Roth 2009]; 0.004 mM for 1-O-octylsulfonyl-D-myo-inositol 3,5-bisphosphate (in 100 mM NaOAc, pH 5.2, at 37°C) [Roth 2009]; 0.0267 mM for myo-inositol 1,3,5-trisphosphate (in 100 mM NaOAc, pH 5.2, at 37°C) [Roth 2009]; 0.043 mM for 1-O-hexylsulfonyl-D-myo-inositol 3,5-bisphosphate (in 100 mM NaOAc, pH 5.2, at 37°C) [Roth 2009]; 0.1 mM for cis, cis-cyclohexane 1,3,5-trisphosphate (IC50 above 0.1 mM, in 100 mM NaOAc, pH 5.2, at 37°C) [Roth 2009]; 0.1 mM for 1,3,5-tri-O-methylsulfonyl-D-myo-inositol (IC50 above 0.1 mM, in 100 mM NaOAc, pH 5.2, at 37°C) [Roth 2009]; 0.1 mM for 1,3,5-tri-O-ethylsulfonyl-D-myo-inositol (IC50 above 0.1 mM, in 100 mM NaOAc, pH 5.2, at 37°C) [Roth 2009]; 0.1 mM for 1,3,5-tri-O-octylsulfonyl-D-myo-inositol (IC50 above 0.1 mM, in 100 mM NaOAc, pH 5.2, at 37°C) [Roth 2009]; 0.1 mM for 1,3,5-tri-O-dodecylsulfonyl-D_myo-inositol (IC50 above 0.1 mM, in 100 mM NaOAc, pH 5.2, at 37°C) [Roth 2009]; 0.1 mM for myo-Inositol 3,5-bisphosphate (IC50 above 0.1 mM, in 100 mM NaOAc, pH 5.2, at 37°C) [Roth 2009]; 0.1 mM for 1-O-methylsulfonyl-D-myo-inositol 3,5-bisphosphate (IC50 above 0.1 mM, in 100 mM NaOAc, pH 5.2, at 37°C) [Roth 2009]; 0.1 mM for 1-O-ethylsulfonyl-D-myo-inositol 3,5-bisphosphate (IC50 above 0.1 mM, in 100 mM NaOAc, pH 5.2, at 37°C) [Roth 2009]
KM in Rattus norvegicus: 0.027 mM for 2n-hexadecanoylamino-4-nitrophenylphosphorylcholine [Watanabe 1983]; 0.079 mM for sphingomyelin [Watanabe 1983]; 0.62 mM for sphingomyelin (microsomes) [Hostetler 1979]; 1.2 mM for sphingomyelin (lysosomes, at 0.5 mM sphingomyelin) [Hostetler 1979]; 13 mM for sphingomyelin (lysosomes, at 2 mM sphingomyelin) [Hostetler 1979]; 0.18 mM for sphingomyelin [Kanfer 1966]; 0.13 mM for sphingomyelin [Barnholz 1966]; 0.5-0.9 mM for sphingomyelin [Heller 1966]; 60-90 mM for sphingomyelin [Lister 1993]; for sphingomyelin [Liu 1998]; 0.0039 mM for sphingomyelin (37°C, pH 7.4) [Mizutani 2000]; 0.048 mM for 1-alkyl-lyso-platelet activating factor (37°C, pH 7.4) [Mizutani 2000]; 1.25 mM for sphingomyelin (37°C, pH 9.0) [Cheng 2002]; 0.0136 mM for platelet-activating factor [Wu 2006]
Specific activity in Rattus norvegicus: different assay conditions, substrates etc. [Watanabe 1983, Hostetler 1979, Yamaguchi 1978, Gatt 1976, Kanfer 1966, Lister 1993]; microsomes, lysosomes and plasma membrane [Hostetler 1979]; 14.8 µmol/min/mg [Cheng 2002]; 146.7 µmol/min/mg [Liu 2000]; 6.23 µmol/min/mg (purified enzyme with substrate platelet-inactivating factor) [Wu 2006]; 0.000025 µmol/min/mg (chromatin) [Albi 2008]; 0.0009 µmol/min/mg (nuclear membrane) [Albi 2008]; 0.052 µmol/min/mg (phospholipid pre-incubated nuclear membrane) [Albi 2008]
Function in Rattus norvegicus: malfunction (treatment with high-dose glucose increases glycogen deposition and lipid accumulation in wild-type hepatocytes but not in ASM-/- cells) [Osawa 2011]; metabolism (ASM induces up-regulation of glucose transporter 2 accompanied by suppression of AMP-activated protein kinase phosphorylation. Loss of sphingosine kinase-1 diminishes ASM-mediated AKT phosphorylation, but exogenous S1P induces AKT activation in hepatocytes. In contrast, SphK1 deficiency does not affect AMPK activation. The SphK/S1P pathway is required for ASM-mediated AKT activation but not for AMPK inactivation) [Osawa 2011]; physiological function (acid sphingomyelinase regulates the homeostasis of sphingolipids, including ceramides and sphingosine-1-phosphate. ASM increases glucose uptake, glycogen deposition, and lipid accumulation through activation of AKT and glycogen synthase kinase-3beta. In addition, ASM induces up-regulation of glucose transporter 2 accompanied by suppression of AMP-activated protein kinase phosphorylation. ASM modulates AKT activation and AMPK inactivation, thus regulating glucose and lipid metabolism in the liver) [Osawa 2011]
Expression in Rattus norvegicus: down-regulated (acid SMase protein is decreased by 25% in the intestine and by 34% in the liver at 0.1 mM ezetimibe) [Cheng 2009]
Localisation in Rattus norvegicus: lysosome [Watanabe 1983, Hostetler 1979, Gatt 1976, Heller 1966]; mitochondrion [Watanabe 1983, Gatt 1976, Heller 1966]; cytosol [Hostetler 1979, Mizutani 2001]; membrane [Hostetler 1979, Lister 1993, Liu 1998, Goni 2002, Liu 2000, Clarke 2006a]; microsome [Hostetler 1979, Yamaguchi 1978, Gatt 1976]; nucleus (predominant localisation) [Mizutani 2001]; caveola (neutral sphingomyelinase is concentrated at the endothelial cell surface in caveolae) [Czarny 2004]; cell surface (neutral sphingomyelinase is concentrated at the endothelial cell surface in caveolae) [Czarny 2004]; plasma membrane [Karakashian 2004, Soeda 2004, Clarke 2006b, Duan 2007b, Rutkute 2007b]; cytosol (age-related decreases in the hippocampal and striatal cytosolic N-Sase activities are accompanied by increases in the membrane N-Sase activities) [Crivello 2005]; membrane (age-related decreases in the hippocampal and striatal cytosolic N-Sase activities are accompanied by increases in the membrane N-Sase activities. Significant increase in cortical membrane-associated N-Sase activity with age) [Crivello 2005]; chromatin [Albi 2008]; nuclear membrane [Albi 2008]; endoplasmic reticulum (recombinant overexpressed nSMase1) [Clarke 2006a]; nucleus (endogenous nSMase1) [Clarke 2006a]; membrane (intestinal microvillar membrane) [Duan 2007a]; plasma membrane (NSMase-2) [Rutkute 2007a]; lysosomal membrane (inner lysosomal membrane, detachment caused by weak bases inhibits the enzyme) [Kornhuber 2008]
Source tissue in Rattus norvegicus: liver [Watanabe 1983, Hostetler 1979, Gatt 1976, Heller 1966, Albi 2008, Duan 2007b, Rutkute 2007a, Rutkute 2007b, Cheng 2009]; brain (central nervous system myelin) [Yamaguchi 1978]; myelin [Yamaguchi 1978]; brain (distribution in tissues, brain most active source) [Gatt 1976]; kidney [Gatt 1976, Kanfer 1966]; spleen [Gatt 1976, Kanfer 1966]; brain [Kanfer 1966, Barnholz 1966, Lister 1993, Liu 1998, Goni 2002, Liu 2000, Clarke 2006b, Roth 2010, Roth 2009]; intestine [Kanfer 1966, Cheng 2002, Liu 2002, Wu 2006, Cheng 2009]; liver (distribution in tissues, liver most active source) [Kanfer 1966]; lung [Kanfer 1966, Czarny 2004]; intestine (gastrointestinal tract) [Duan 1995]; maximum activity in the distal jejunum, little activity in bile, liver, pancreas after trypsin treatment [Duan 1995]; intestine (exclusively expressed in intestine, lack of bSMase may be related to colon carcinogenesis) [Goni 2002]; hepatoma ascites cell (AH7974) [Mizutani 2001]; glioma cell (C6-glioma cells) [Won 2004]; hepatocyte (expression of neutral sphingomyelinase-2 in primary rat hepatocytes modulates IL-beta-induced JNK activation) [Karakashian 2004]; oligodendrocyte (caspase 8 activates neutral sphingomyelinase in rafts in oligodendrocytes) [Testai 2004b]; PC-12 cell [Soeda 2004, Clarke 2006b, Kornhuber 2008]; cerebellar cortex (in hippocampus the enzyme activity is significantly higher than in striatum and cortex. Significant increase in cortical membrane-associated N-Sase activity with age) [Crivello 2005]; corpus striatum (in hippocampus the enzyme activity is significantly higher than in striatum and cortex. Age-related decreases in the hippocampal and striatal cytosolic N-Sase activities are accompanied by increases in the membrane N-Sase activities) [Crivello 2005]; hippocampus (in hippocampus the enzyme activity is significantly higher than in striatum and corte. Age-related decreases in the hippocampal and striatal cytosolic N-Sase activities are accompanied by increases in the membrane N-Sase activities) [Crivello 2005]; hepatocyte [Albi 2008, Rutkute 2007a, Rutkute 2007b]; hepatoma cell [Clarke 2006a]; mesangial cell [Clarke 2006b]; gastrointestinal tract (intraluminal, intestinal microvillar membrane, and mucosa, in the intestinal tract, the activity of alkaline SMase is much higher than the activity of neutral and acid SMase, overview) [Duan 2007a]; colon (high activity) [Duan 2007b]; colonic cancer cell [Duan 2007b]; gastrointestinal tract [Duan 2007b]
Source tissue in Rattus norvegicus: gut [Duan 2007b]; jejunum (low activity) [Duan 2007b]; Alk-SMase developmental enzyme activity, overview, Alk-SMase activity decreases with age [Duan 2007b]; age-related increase in the activity of NSMase-2 [Rutkute 2007b]; heart (neutral sphingomyelinase) [Adamy 2007]; hepatocyte (primary) [Osawa 2011]
Variants in Rattus norvegicus: H136A (no activity) [Mizutani 2000]; H151A (no activity) [Mizutani 2000]; H151Y (no activity) [Mizutani 2000]; H272A (no activity) [Mizutani 2000]; D199A (mutation abolishes hydrolysis of platelet-activating factor) [Wu 2006]; D246A (mutation abolishes hydrolysis of platelet-activating factor) [Wu 2006]; construction of nSMase2 knockout mice [Duan 2007a]; overexpression of NSMase-2 in hepatocytes from young rats leads both to a reduction in IRAK-1 degradation and potentiation of JNK phosphorylation, mimicking that seen in hepatocytes from old animals, overview, inhibition of NSMase activity in hepatocytes from aged rats using siRNA leads to reversion to the young phenotype of IL-1beta response, overview [Rutkute 2007a]
Subunits in Rattus norvegicus: trimer (1 * 45600 + 1 * 44500 + 1 * 40000, SDS-PAGE) [Watanabe 1983]; x * 55000-90000, SDS-PAGE [Liu 1998]; x * 47600, deduced from nucleotide sequence [Mizutani 2000]; x * 58000, SDS-PAGE [Cheng 2002]
Molecular weight in Rattus norvegicus: 40000 Da (1 * 45600 + 1 * 44500 + 1 * 40000, SDS-PAGE) [Watanabe 1983]; 44500 Da (1 * 45600 + 1 * 44500 + 1 * 40000, SDS-PAGE) [Watanabe 1983]; 45600 Da (1 * 45600 + 1 * 44500 + 1 * 40000, SDS-PAGE) [Watanabe 1983]; 220000 Da (gel filtration) [Watanabe 1983]; 150000 Da (gel filtration) [Liu 1998]; 47600 Da (x * 47600, deduced from nucleotide sequence) [Mizutani 2000]; 58000 Da (x * 58000, SDS-PAGE) [Cheng 2002]

Enzyme: EC 3.1.4.12: sphingomyelin phosphodiesterase.
Protein in Rattus norvegicus: studied in [Watanabe 1983, Hostetler 1979, Yamaguchi 1978, Gatt 1976, Kanfer 1966, Barnholz 1966, Heller 1966, Hamaguchi 1992, Lister 1993, Duan 1995, Liu 1998, Mizutani 2000, Goni 2002, Cheng 2002, Won 2004, Liu 2002, Liu 2000, Czarny 2004, Wu 2006, Karakashian 2004, Testai 2004b, Soeda 2004, Crivello 2005, Clarke 2006a, Clarke 2006b]; studied in [Duan 2007b, Kornhuber 2008, Roth 2010, Roth 2009, Cheng 2009, Osawa 2011]; Smpd2 (Q9ET64) [Mizutani 2001]; Sprague-Dawley rats [Albi 2008]; healthy and permanently bile diverted male Wistar rats [Duan 2007a]; male Fisher 344 rats [Rutkute 2007a]; young rats of 3-4 months and aged rats of 20-22 months [Rutkute 2007b]; male Wistar rats [Adamy 2007]

References:
[Watanabe 1983] Watanabe, K.; Sakuragawa, N.; Arima, M.; Satoyoshi, E. Partial purification and properties of acid sphingomyelinase from rat liver (1983), J. Lipid Res., 24, 596-603.
[Hostetler 1979] Hostetler, K.Y.; Yazaki, P.J. The subcellular localization of neutral sphingomyelinase in rat liver (1979), J. Lipid Res., 20, 456-463.
[Yamaguchi 1978] Yamaguchi, S.; Suzuki, K. A novel magnesium-independent neutral sphingomyelinase associated with rat central nervous system myelin (1978), J. Biol. Chem., 253, 4090-4092.
[Gatt 1976] Gatt, S. Magnesium-dependent sphingomyelinase (1976), Biochem. Biophys. Res. Commun., 68, 235-241.
[Kanfer 1966] Kanfer, J.N.; Young, O.M.; Shapiro, D.; Brady, R.O. The metabolism of sphingomyelin. I. Purification and properties of a sphingomyelin-cleaving enzyme from rat liver tissue (1966), J. Biol. Chem., 241, 1081-1084.
[Barnholz 1966] Barnholz, Y.; Roitman, A.; Gatt, S. Enzymatic hydrolysis of sphingolipids. II. Hydrolysis of sphingomyelin by an enzyme from rat brain (1966), J. Biol. Chem., 241, 3731-3737.
[Heller 1966] Heller, M.; Shapiro, B. Enzymic hydrolysis of sphingomyelin by rat liver (1966), Biochem. J., 98, 763-769.
[Hamaguchi 1992] Hamaguchi, Y.; Yamamoto, Y.; Iwanari, H.; Maruyama, S.; Furukawa, T.; Matsunami, N.; Honjo, T. Biochemical and immunological characterization of the DNA binding protein (RBP-Jk) to mouse Jk recombination signal sequence (1992), J. Biochem., 112, 314-320.
[Lister 1993] Lister, M.D.; Crawford-Redick, C.L.; Loomis, C.R. Characterization of the neutral pH-optimum sphingomyelinase from rat brain: inhibition by copper II and ganglioside GM3 (1993), Biochim. Biophys. Acta, 1165, 314-320.
[Duan 1995] Duan, R.D.; Nyberg, L.; Nilsson, A. Alkaline sphingomyelinase activity in rat gastrointestinal tract: distribution and characteristics (1995), Biochim. Biophys. Acta, 1259, 49-55.
[Liu 1998] Liu, B.; Hassler, D.F.; Smith, G.K.; Weaver, K.; Hannun, Y.A. Purification and characterization of a membrane bound neutral pH optimum magnesium-dependent and phosphatidylserine-stimulated sphingomyelinase from rat brain (1998), J. Biol. Chem., 273, 34472-34479.
[Mizutani 2000] Mizutani, Y.; Tamiya-Koizumi, K.; Irie, F.; Hirabayashi, Y.; Miwa, M.; Yoshida, S. Cloning and expression of rat neutral sphingomyelinase: enzymological characterization and identification of essential histidine residues (2000), Biochim. Biophys. Acta, 1485, 236-246.
[Goni 2002] Goni, F.M.; Alonso, A. Sphingomyelinases: enzymology and membrane activity (2002), FEBS Lett., 531, 38-46.
[Mizutani 2001] Mizutani, Y.; Tamiya-Koizumi, K.; Nakamura, N.; Kobayashi, M.; Hirabayashi, Y.; Yoshida, S. Nuclear localization of neutral sphingomyelinase 1: biochemical and immunocytochemical analyses (2001), J. Cell Sci., 114, 3727-3736.
[Cheng 2002] Cheng, Y.; Nilsson, A.; Tomquist, E.; Duan, R.D. Purification, characterization, and expression of rat intestinal alkaline sphingomyelinase (2002), J. Lipid Res., 43, 316-324.
[Won 2004] Won, J.S.; Im, Y.B.; Khan, M.; Singh, A.K.; Singh, I. The role of neutral sphingomyelinase produced ceramide in lipopolysaccharide-mediated expression of inducible nitric oxide synthase (2004), J. Neurochem., 88, 583-593.
[Liu 2002] Liu, J.J.; Nilsson, A.; Duan, R.D. In vitro effects of fat, FA, and cholesterol on sphingomyelin hydrolysis induced by rat intestinal alkaline sphingomyelinase (2002), Lipids, 37, 469-474.
[Liu 2000] Liu, B.; Hannun, Y.A. Purification of rat brain membrane neutral sphingomyelinase (2000), Methods Enzymol., 311, 156-164.
[Czarny 2004] Czarny, M.; Schnitzer, J.E. Neutral sphingomyelinase inhibitor scyphostatin prevents and ceramide mimics mechanotransduction in vascular endothelium (2004), Am. J. Physiol., 287, H1344-1352.
[Wu 2006] Wu, J.; Nilsson, A.; Jonsson, B.A.; Stenstad, H.; Agace, W.; Cheng, Y.; Duan, R.D. Intestinal alkaline sphingomyelinase hydrolyses and inactivates platelet-activating factor by a phospholipase C activity (2006), Biochem. J., 394, 299-308.
[Karakashian 2004] Karakashian, A.A.; Giltiay, N.V.; Smith, G.M.; Nikolova-Karakashian, M.N. Expression of neutral sphingomyelinase-2 (NSMase-2) in primary rat hepatocytes modulates IL-beta-induced JNK activation (2004), FASEB J., 18, 968-970.
[Testai 2004b] Testai, F.D.; Landek, M.A.; Dawson, G. Regulation of sphingomyelinases in cells of the oligodendrocyte lineage (2004), J. Neurosci. Res., 75, 66-74.
[Soeda 2004] Soeda, S.; Tsuji, Y.; Ochiai, T.; Mishima, K.; Iwasaki, K.; Fujiwara, M.; Yokomatsu, T.; Murano, T.; Shibuya, S.; Shimeno, H. Inhibition of sphingomyelinase activity helps to prevent neuron death caused by ischemic stress (2004), Neurochem. Int., 45, 619-626.
[Crivello 2005] Crivello, N.A.; Rosenberg, I.H.; Dallal, G.E.; Bielinski, D.; Joseph, J.A. Age-related changes in neutral sphingomyelin-specific phospholipase C activity in striatum, hippocampus, and frontal cortex: implication for sensitivity to stress and inflammation (2005), Neurochem. Int., 47, 573-579.
[Albi 2008] Albi, E.; Lazzarini, R.; Viola Magni, M. Phosphatidylcholine/sphingomyelin metabolism crosstalk inside the nucleus (2008), Biochem. J., 410, 381-389.
[Clarke 2006a] Clarke, C.J.; Snook, C.F.; Tani, M.; Matmati, N.; Marchesini, N.; Hannun, Y.A. The extended family of neutral sphingomyelinases (2006), Biochemistry, 45, 11247-11256.
[Clarke 2006b] Clarke, C.J.; Hannun, Y.A. Neutral sphingomyelinases and nSMase2: bridging the gaps (2006), Biochim. Biophys. Acta, 1758, 1893-1901.
[Duan 2007a] Duan, R.D.; Verkade, H.J.; Cheng, Y.; Havinga, R.; Nilsson, A. Effects of bile diversion in rats on intestinal sphingomyelinases and ceramidase (2007), Biochim. Biophys. Acta, 1771, 196-201.
[Duan 2007b] Duan, R. Sphingomyelinase and ceramidase in the intestinal tract (2007), Eur. J. Lipid Sci. Technol., 109, 987-993.
[Rutkute 2007a] Rutkute, K.; Karakashian, A.A.; Giltiay, N.V.; Dobierzewska, A.; Nikolova-Karakashian, M.N. Aging in rat causes hepatic hyperresponsiveness to interleukin-1beta which is mediated by neutral sphingomyelinase-2 (2007), Hepatology, 46, 1166-1176.
[Rutkute 2007b] Rutkute, K.; Asmis, R.H.; Nikolova-Karakashian, M.N. Regulation of neutral sphingomyelinase-2 by GSH: a new insight to the role of oxidative stress in aging-associated inflammation (2007), J. Lipid Res., 48, 2443-2452.
[Kornhuber 2008] Kornhuber, J.; Tripal, P.; Reichel, M.; Terfloth, L.; Bleich, S.; Wiltfang, J.; Gulbins, E. Identification of new functional inhibitors of acid sphingomyelinase using a structure-property-activity relation model (2008), J. Med. Chem., 51, 219-237.
[Adamy 2007] Adamy, C.; Mulder, P.; Khouzami, L.; Andrieu-abadie, N.; Defer, N.; Candiani, G.; Pavoine, C.; Caramelle, P.; Souktani, R.; Le Corvoisier, P.; Perier, M.; Kirsch, M.; Damy, T.; Berdeaux, A.; Levade, T.; Thuillez, C.; Hittinger, L.; Pecker, F. Neutral sphingomyelinase inhibition participates to the benefits of N-acetylcysteine treatment in post-myocardial infarction failing heart rats (2007), J. Mol. Cell. Cardiol., 43, 344-353.
[Roth 2010] Roth, A.G.; Redmer, S.; Arenz, C. Development of carbohydrate-derived inhibitors of acid sphingomyelinase (2010), Bioorg. Med. Chem., 18, 939-944.
[Roth 2009] Roth, A.G.; Redmer, S.; Arenz, C. Potent inhibition of acid sphingomyelinase by phosphoinositide analogues (2009), ChemBioChem, 10, 2367-2374.
[Cheng 2009] Cheng, Y.; Liu, F.; Wu, J.; Zhang, Y.; Nilsson, A.; Duan, R.D. Ezetimibe inhibits expression of acid sphingomyelinase in liver and intestine (2009), Lipids, 44, 897-906.
[Osawa 2011] Osawa, Y.; Seki, E.; Kodama, Y.; Suetsugu, A.; Miura, K.; Adachi, M.; Ito, H.; Shiratori, Y.; Banno, Y.; Olefsky, J.M.; Nagaki, M.; Moriwaki, H.; Brenner, D.A.; Seishima, M. Acid sphingomyelinase regulates glucose and lipid metabolism in hepatocytes through AKT activation and AMP-activated protein kinase suppression (2011), FASEB J., 25, 1133-1144.